MNXR102891: Phospholipase A2 (C18:2,C16:0)

Reaction: hexadecanoate (MNXM108) + Lysophosphatidylcholine (homo sapiens, C18:2) (MNXM146584) = Phosphatidylcholine (homo sapiens, C18:2, C16:0) (MNXM147595) + H2O (WATER)
Not balanced or not checked.
Compounds:
- hexadecanoate (MNXM108; chebi:7896), C16H31O2, charge -1, SMILES CCCCCCCCCCCCCCCC(=O)[O-]
- Lysophosphatidylcholine (homo sapiens, C18:2) (MNXM146584; biggM:lpchol_hs_18_2)
- Phosphatidylcholine (homo sapiens, C18:2, C16:0) (MNXM147595; biggM:pchol_hs_18_2_16_0)
- H2O (WATER; mnx:WATER), H2O, charge 0, SMILES [H]O[H]

The same reaction in each source database:
- BiGG PLA2_2_18_2_16_0 (Phospholipase A2 (C18:2,C16:0)): H+ + Hexadecanoate (n-C16:0) + Lysophosphatidylcholine (homo sapiens, C18:2) = H2O H2O + Phosphatidylcholine (homo sapiens, C18:2, C16:0)
